# The Endoplasmic Reticulum-Mitochondrial Contact Site (ERMCS) Family (TC 9.C.24)

Transporter Classification Database family. Class 9: Incompletely Characterized Transport Systems; subclass 9.C: Functionally characterized transporters lacking identified sequences.

The Endoplasmic Reticulum-Mitochondrial Contact Site (ERMCS) Family To coordinate cellular physiology, eukaryotic cells rely on the rapid exchange of molecules at specialized organelle-organelle contact sites (Obara et al. 2024). Endoplasmic reticulum-mitochondrial contact sites (ERMCSs) are particularly vital communication hubs, playing key roles in the exchange of signalling molecules, lipids and metabolites. ERMCSs are maintained by interactions between complementary tethering molecules on the surface of each organelle. However, due to the extreme sensitivity of these membrane interfaces to experimental perturbation, a clear understanding of their nanoscale organization and regulation is still lacking. Obara et al. 2024 combined three-dimensional electron microscopy with high-speed molecular tracking of a model organelle tether, Vesicle-associated membrane protein (VAMP)-associated protein B (VAPB), to map the structure and diffusion landscape of ERMCSs. They uncovered dynamic subdomains within VAPB contact sites that correlate with ER membrane curvature and undergo rapid remodelling. VAPB molecules enter and leave ERMCSs within seconds, despite the contact site itself remaining stable over much longer time scales. This metastability allows ERMCSs to remodel with changes in the physiological environment to accommodate metabolic needs of the cell. An amyotrophic lateral sclerosis-associated mutation in VAPB perturbs these subdomains, likely impairing their remodelling capacity and resulting in impaired interorganelle communication. These results establish high-speed single-molecule imaging as a new tool for mapping the structure of contact site interfaces and reveal that the diffusion landscape of VAPB at contact sites is a crucial component of ERMCS homeostasis (Obara et al. 2024). See TC family 9.B.17 for the family of VAPB homologues.